UMP biosynthesis via salvage pathway in Haloquadratum walsbyi (strain DSM 16790 / HBSQ001)

Class: Pyrimidine metabolism

Sub-pathway: UMP from uracil
Step 1 of 1: Uracil phosphoribosyltransferase, gene upp (HQ_1029A), UniProt Q18DK8, EC 2.4.2.9
  UMP + diphosphate = 5-phospho-alpha-D-ribose 1-diphosphate + uracil [RHEA:13017]
  Cofactors: Mg(2+)
  Regulation: Allosterically activated by GTP.
  Evidence for the pathway: by sequence model
